A KEGG ortholog group

[Functional classification]
* KEGG Orthology (KO) > Brite Hierarchies > Protein families: genetic information processing > Membrane trafficking
* Membrane trafficking > Others > Rho GTPase associated proteins > Rho GTPase-activating proteins

The ortholog described above: Rho GTPase-activating protein 18/28/40
KEGG ortholog K20639
Symbol: ARHGAP18_28_40

[Genes in model organisms]
* Homo sapiens (human): ARHGAP40, ARHGAP28, ARHGAP18
* Mus musculus (house mouse): Arhgap28, Arhgap40, Arhgap18
* Drosophila melanogaster (fruit fly): conu
* Rattus norvegicus (rat): Arhgap18, Arhgap40, Arhgap28
* Danio rerio (zebrafish): arhgap18, arhgap40, arhgap28

[Cross-references]
* GO: 0005096

[References]
* Maeda M et al. ARHGAP18, a GTPase-activating protein for RhoA, controls cell shape, spreading, and motility. Mol Biol Cell 22:3840-52 (2011) doi:10.1091/mbc.E11-04-0364
* Yeung CY et al. Arhgap28 is a RhoGAP that inactivates RhoA and downregulates stress fibers. PLoS One 9:e107036 (2014) doi:10.1371/journal.pone.0107036
